# RNF38 (ring finger protein 38)

Organism: Homo sapiens
Source: UbiBrowser, known E3 ligase substrates

E3 family: RING

Substrates (4):
- RUNX1 (RUNX family transcription factor 1): In this study, we showed that a nuclear ubiquitin ligase RNF38 induced ubiquitination of RUNX1; PMID 30309654
- PTPN6 (protein tyrosine phosphatase non-receptor type 6): Further studies showed that RNF38 interacts with the nonreceptor tyrosine phosphatase SH2-containing protein tyrosine phosphatase 1 (SHP-1) and induces the polyubiquitination of SHP-1, which leads to destabilization of SHP-1 and promotion of STAT3 signaling in gastric cancer cells; PMID 30112836
- LDB1 (LIM domain binding 1): And in this study, we confirmed that LDB1 was a novel substrate of RNF38, and LDB1 was reported to be elevated in CRC and its high expression was associated with poor prognosis of CRC patients.; PMID 32021282
- TP53 (tumor protein p53): PMID 23973461
